Transport systems of one family in the Transporter Classification Database (α-Type Channels).

The Wongabel virus U5 protein (putative viroporin) of 127 aas and 1 or 2 TMSs.
Example: U5 of Wongabel virus
Protein: B2X7D9 - Putative uncharacterized protein U5 - Wongabel virus - 1 TMS

Putative viroporin of 118 aas and 1 or 2TMSs
Example: Putative Viroporin of Joinjakaka virus
Protein: AJR28539 - AJR28539.1 hypothetical protein - Joinjakaka virus - 1 TMS

Putative viroporin of 90 aas and 1 TMS
Example: Putative viroporin of Kotonkan virus
Protein: YP_006202623 - YP_006202623.1 alpha gene product - Kotonkan virus - 1 TMS

Uncharacterized protein of 105 aas and 1 TMS.
Example: UP of Parry Creek virus
Protein: YP_009361978.1 - hypothetical protein - Parry Creek virus - 1 TMS

alpha1 (α1) protein of 90 aas and 1 TMS
Example: alpha1 protein of Koolpinyah virus
Protein: YP_009177198.1 - alpha1 protein - Koolpinyah virus - 1 TMS

The entry described above is The Rhabdoviridae Putative Viroporin, U5 (RV-U5) Family (TC 1.A.100).